quinone
Equus caballus, Comparative Toxicogenomics Database, MeSH C004532

Quinone results in increased metabolism of protein:
- CYCS (PMID 21527774)

Interactions in context:
- [quinone results in increased metabolism of CYCS protein] inhibits the reaction [CYCS protein results in increased activity of CASP3 protein] (PMID 21527774)
- [quinone results in increased metabolism of CYCS protein] which results in decreased activity of CYCS protein (PMID 21527774)
